Pathway figure: TCM herbal formulas targeting the AMPK pathway in heart failure
Paper: Targeting the AMPK Pathway with Natural Products for Heart Failure: A Systematic Review of Preclinical Evidence. Xiaoxiao Huang, et al. Biomedicines. 2026 Apr;14(4). PMC13113167, F5
Candidate Homo sapiens genes, from OCR of the figure and alias matching: PPARA, CPT1A, MTOR, SIRT1, TFAM, NRF1

Caption: Schematic illustration of TCM herbal formulas targeting the AMPK pathway in heart failure. For detailed description, see Section 3.4.2. Created in BioRender. Peng, S. (2026) https://BioRender.com/0u9olfy (accessed on 13 March 2026)
